ATF-like basic leucine zipper transcriptional factor
KEGG ortholog K09034
Symbol: BATF

[Pathways]
* PD-L1 expression and PD-1 checkpoint pathway in cancer (map05235)

[Functional classification]
* KEGG Orthology (KO) > Brite Hierarchies > Protein families: genetic information processing > Transcription factors
* Transcription factors > Eukaryotic type > Basic leucine zipper (bZIP) > AP-1(-like) components, Fos

[Genes in model organisms]
* Homo sapiens (human): BATF, BATF2, BATF3
* Mus musculus (house mouse): Batf3, Batf, Batf2
* Rattus norvegicus (rat): Batf, Batf2, Batf3
* Danio rerio (zebrafish): batf2, batf, batf3

[References]
* Iacobelli M et al. Repression of IL-2 promoter activity by the novel basic leucine zipper p21SNFT protein. J Immunol 165:860-8 (2000) doi:10.4049/jimmunol.165.2.860
* Dorsey MJ et al. B-ATF: a novel human bZIP protein that associates with members of the AP-1 transcription factor family. Oncogene 11:2255-65 (1995) PMID:8570175
